Reaction: H(+) [side 1] + ADP [side 1] + L-rhamnitol [side 1] + phosphate [side 1] = ATP [side 1] + L-rhamnitol [side 2] + H2O [side 1]
Mass and charge balanced. Transport between compartments.
Compounds:
- H(+) (MNXM1; mnx:PROTON), H, charge 1, SMILES [H+]
- ADP (MNXM40333; chebi:456216), C10H12N5O10P2, charge -3, SMILES NC1=NC=NC2=C1N=CN2[C@@H]1O[C@H](COP(=O)([O-])OP(=O)([O-])[O-])[C@@H](O)[C@H]1O
- L-rhamnitol (MNXM59523; chebi:45530), C6H14O5, charge 0, SMILES C[C@H](O)[C@H](O)[C@@H](O)[C@@H](O)CO
- phosphate (MNXM9; chebi:43474), HO4P, charge -2, SMILES [H]OP(=O)([O-])[O-]
- ATP (MNXM3; chebi:30616), C10H12N5O13P3, charge -4, SMILES NC1=NC=NC2=C1N=CN2[C@@H]1O[C@H](COP(=O)([O-])OP(=O)([O-])OP(=O)([O-])[O-])[C@@H](O)[C@H]1O
- H2O (WATER; mnx:WATER), H2O, charge 0, SMILES [H]O[H]

The same reaction in each source database:
- ModelSEED: H2O [inside] + ATP [inside] + L-rhamnitol [outside] = ADP [inside] + Phosphate [inside] + H+ [inside] + L-rhamnitol [inside]

Names: TRANS-RXNAVI-26732.ce.brachyexp.CPD0-1114_CPD0-1114

Source identifiers: ModelSEED rxn29766
MetaNetX MNXR178986
